Organism: Prochlorococcus marinus (strain MIT 9312)

Sub-pathway: L-leucine from 3-methyl-2-oxobutanoate
Step 1 of 4: 2-isopropylmalate synthase, gene leuA (PMT9312_1077), UniProt Q31AF9, EC 2.3.3.13
  3-methyl-2-oxobutanoate + acetyl-CoA + H2O = (2S)-2-isopropylmalate + CoA + H(+) [RHEA:21524]
  Cofactors: Mn(2+)
  Location: Cytoplasm
  Evidence for the pathway: by sequence model
Step 2 of 4: 3-isopropylmalate dehydratase large subunit, gene leuC (PMT9312_0258), UniProt Q31CS6, EC 4.2.1.33
  (2R,3S)-3-isopropylmalate = (2S)-2-isopropylmalate [RHEA:32287]
  Cofactors: [4Fe-4S] cluster
  Function: Catalyzes the isomerization between 2-isopropylmalate and 3-isopropylmalate, via the formation of 2-isopropylmaleate.
  Evidence for the pathway: by sequence model
Step 3 of 4: 3-isopropylmalate dehydrogenase, gene leuB (PMT9312_0794), UniProt Q31B91, EC 1.1.1.85
  (2R,3S)-3-isopropylmalate + NAD(+) = 4-methyl-2-oxopentanoate + CO2 + NADH [RHEA:32271]
  Cofactors: Mg(2+), Mn(2+)
  Location: Cytoplasm
  Function: Catalyzes the oxidation of 3-carboxy-2-hydroxy-4-methylpentanoate (3-isopropylmalate) to 3-carboxy-4-methyl-2-oxopentanoate. The product decarboxylates to 4-methyl-2 oxopentanoate.
  Evidence for the pathway: by sequence model

Pathway: L-leucine biosynthesis (amino-acid biosynthesis) in Prochlorococcus marinus (strain MIT 9312).
